UTP and CTP dephosphorylation I

Organism: Homo sapiens
Source: HumanCyc 17.1

Reactions in order:
1. UTP + H2O + L-glutamine + ATP => ADP + 2 H+ + L-glutamate + phosphate + CTP (EC 6.3.4.2; CTPSYN-RXN)
   enzyme: CTP synthase, encoded by CTPS1; evidence: experimental, PMID 16179339. Note: The catalytic conversion of UTP to CTP is accomplished by the enzyme cytidine-5'-triphosphate synthetase. The enzyme is important in the biosynthesis of phospholipids and nucleic acids, and plays a key role in cell growth, development, and tumorigenesis. The region to which the CTPS gene has been mapped is the location of breakpoints involved in several tumor types [PMID 11125071]. The gene encoding the enzyme was isolated, sequenced, and used for complementing a mutant hamster cell line [PMID 2113467]. Expression of the enzyme in Saccharomyces cerevisiae revealed phosphorylation by protein kinase A [PMID 16179339].
   enzyme: CTP synthase, encoded by CTPS2; evidence: experimental, PMID 10899599, 16179339. Note: The protein encoded by this gene catalyzes the formation of CTP from UTP with the concomitant deamination of glutamine to glutamate. This protein is the rate-limiting enzyme in the synthesis of cytosine nucleotides, which play an important role in various metabolic processes and provide the precursors necessary for the synthesis of RNA and DNA. Cancer cells that exhibit increased cell proliferation also exhibit an increased activity of this encoded protein. Thus, this protein is an attractive target for selective chemotherapy. Two alternatively spliced transcript variants encoding the same protein have been described for this gene [PMID 11125071]. The gene has been cloned and sequenced, and was used to complement the cytidine-requiring CTP synthetase deficient mutant JF618 of Escherichia coli [PMID 10899599]. Expression of the gene in Saccharomyces cerevisiae revealed phosphorylation by protein kinase A [PMID 16179339].
2. UTP + H2O => H+ + phosphate + UDP (EC 3.6.1.15; RXN-12196)
   enzyme: UTP triphosphatase, encoded by NTPCR; evidence: experimental, PMID 17291528. Note: The enzyme has nucleoside-triphosphatase activity towards multiple nucleoside triphosphates, removing the terminal phosphate group to produce the corresponding nucleoside diphosphate. It can also hydrolyze nucleoside diphosphates, but with lower efficiency. The enzyme was detected in a screen for proteins involved in tumorigenesis, and was thus named cancer-related nucleoside-triphosphatase [PMID 17291528]. The cDNA was expressed in E. coli and the recombinant protein was purified. The crystal structure was obtained (in complex with ATPγS). In addition, a preliminary biochemical characterization was performed. The enzyme is active with CTP, UTP, TTP, ATP and GTP, in this order. It also has some nucleoside-diphosphatase activity with ADP [PMID 17291528].
3. H2O + UDP => UMP + H+ + phosphate (EC 3.6.1.6; RXN-12197)
   no enzyme is linked to this step in the database
4. UMP + H2O => phosphate + uridine (EC 3.1.3.5; RXN-14025)
   no enzyme is linked to this step in the database
5. H2O + CTP => H+ + CDP + phosphate (EC 3.6.1.15; RXN-12195)
   enzyme: CTP triphosphatase, encoded by NTPCR; evidence: experimental, PMID 17291528. Note: The enzyme has nucleoside-triphosphatase activity towards multiple nucleoside triphosphates, removing the terminal phosphate group to produce the corresponding nucleoside diphosphate. It can also hydrolyze nucleoside diphosphates, but with lower efficiency. The enzyme was detected in a screen for proteins involved in tumorigenesis, and was thus named cancer-related nucleoside-triphosphatase [PMID 17291528]. The cDNA was expressed in E. coli and the recombinant protein was purified. The crystal structure was obtained (in complex with ATPγS). In addition, a preliminary biochemical characterization was performed. The enzyme is active with CTP, UTP, TTP, ATP and GTP, in this order. It also has some nucleoside-diphosphatase activity with ADP [PMID 17291528].
   follows step 1
6. H2O + CDP => H+ + CMP + phosphate (EC 3.6.1.6; RXN-12198)
   no enzyme is linked to this step in the database
7. H2O + CMP => cytidine + phosphate (EC 3.1.3.5; RXN-14026)
   no enzyme is linked to this step in the database

Genes (10): CTPS1, CTPS2, NTPCR, CANT1, ENTPD1, ENTPD2, NT5C1B, NT5C2, NT5C3A, NT5E

Identifier: PWY-7185
Synonyms: pyrimidine nucleotides dephosphorylation
Pathway class: UTP and CTP Dephosphorylation
